GPRASP1-OPRD1 complex
Homo sapiens, CORUM

GPCR-associated sorting proteins (GASPs) play an important role in the post-endocytic sorting of GPCRs. They mediate the degradation or recycling pathway, and regulate cell signaling transduction and other biological processes (PMID: 32952108).

Synonyms: GASP1-DOR complex
Functions: G protein-coupled receptor signaling pathway; G protein-coupled opioid receptor signaling pathway
Cell line: SHSY-5Y cells
Purification: coimmunoprecipitation; gst pull down
Reference: PMID 15086532

Subunits (2):
- GPRASP1 (G protein-coupled receptor associated sorting protein 1): G-protein coupled receptor-associated sorting protein 1
- OPRD1 (opioid receptor delta 1): Delta-type opioid receptor
